MNXR105700: Y+LAT2 Utilized transport

Reaction: L-valine (MNXM199) [side 1] + Na(+) (MNXM27) [side 2] + L-phenylalanine (MNXM741664) [side 2] = L-valine (MNXM199) [side 2] + Na(+) (MNXM27) [side 1] + L-phenylalanine (MNXM741664) [side 1]
Mass and charge balanced. Transport between compartments.

The same reaction in each source database:
- BiGG r1773 (Y+LAT2 Utilized transport): Sodium [cytosol] + L-Phenylalanine [cytosol] + L-Valine [extracellular] = L-Valine [cytosol] + Sodium [extracellular] + L-Phenylalanine [extracellular]
- VMH r1773: Sodium [extracellular] + L-phenylalanine [extracellular] + L-valine [cytosol] => Sodium [cytosol] + L-phenylalanine [cytosol] + L-valine [extracellular]
